Reaction: (5Z,8Z,11Z,14Z)-eicosatetraenoate + NADPH = abieta-7,13-dien-18-al + NADP(+) + H2O
Not balanced or not checked.
Compounds:
- (5Z,8Z,11Z,14Z)-eicosatetraenoate (MNXM1107770; chebi:32395), C20H31O2, charge -1, SMILES CCCCC/C=C\C/C=C\C/C=C\C/C=C\CCCC(=O)[O-]
- NADPH (MNXM738702; chebi:57783), C21H26N7O17P3, charge -4, SMILES NC(=O)C1=CN([C@@H]2O[C@H](COP(=O)([O-])OP(=O)([O-])OC[C@H]3O[C@@H](N4C=NC5=C4N=CN=C5N)[C@H](OP(=O)([O-])[O-])[C@@H]3O)[C@@H](O)[C@H]2O)C=CC1
- abieta-7,13-dien-18-al (MNXM490943; chebi:29509), C20H30O, charge 0, SMILES CC(C)C1=CC2=CC[C@@H]3[C@](C)(CCC[C@@]3(C)C=O)[C@H]2CC1
- NADP(+) (MNXM5; chebi:58349), C21H25N7O17P3, charge -3, SMILES NC(=O)C1=CC=C[N+]([C@@H]2O[C@H](COP(=O)([O-])OP(=O)([O-])OC[C@H]3O[C@@H](N4C=NC5=C4N=CN=C5N)[C@H](OP(=O)([O-])[O-])[C@@H]3O)[C@@H](O)[C@H]2O)=C1
- H2O (WATER; mnx:WATER), H2O, charge 0, SMILES [H]O[H]

The same reaction in each source database:
- ModelSEED: H2O + NADP + Abietal = NADPH + Arachidonate

Names: aldehyde dehydrogenase [NAD(P)+]; ALDEHYDE-DEHYDROGENASE-NADORNOP+-RXN.c.metaexp.ARACHIDONIC_ACID_CPD-8693_NADP_NADPH; ALDH; aldehyde:NAD(P)+ oxidoreductase; aldehyde dehydrogenase [NAD(P)(+)]
EC numbers: 1.2.1.5 (aldehyde dehydrogenase [NAD(P)(+)])
Source identifiers: ModelSEED rxn36377
MetaNetX MNXR181695
